HADHA-HADHB (Trifunctional enzyme subunit alpha, mitochondrial, P40939, P55084), Homo sapiens

Lipid metabolism enzyme curated in SwissLipids (SLC:000000008). Curated reactions: 11.

1. tetradecanoyl-CoA + acetyl-CoA <= 3-oxohexadecanoyl-CoA + CoA (RHEA:18163)
2. (2E)-hexadecenoyl-CoA + H2O => (3S)-hydroxyhexadecanoyl-CoA (RHEA:31165)
3. (2E)-octenoyl-CoA + H2O => (3S)-hydroxyoctanoyl-CoA (RHEA:31201)
4. (2E)-dodecenoyl-CoA + H2O => (3S)-3-hydroxydodecanoyl-CoA (RHEA:31077)
5. acetyl-CoA + decanoyl-CoA <= CoA + 3-oxododecanoyl-CoA (RHEA:31185)
6. hexanoyl-CoA + acetyl-CoA <= 3-oxooctanoyl-CoA + CoA (RHEA:31205)
7. NAD+ + (3S)-hydroxyhexadecanoyl-CoA => 3-oxohexadecanoyl-CoA + NADH + H+ (RHEA:31160)
8. (3S)-hydroxydodecanoyl-CoA + NAD+ => NADH + 3-oxododecanoyl-CoA + H+ (RHEA:31180)
9. NAD+ + (3S)-hydroxyoctanoyl-CoA => 3-oxooctanoyl-CoA + NADH + H+ (RHEA:31196)
10. octanoyl-CoA + acetyl-CoA <= CoA + 3-oxodecanoyl-CoA (RHEA:31089)
11. dodecanoyl-CoA + acetyl-CoA <= 3-oxotetradecanoyl-CoA + CoA (RHEA:31093)